Organism: Mus musculus
Source: CORUM
Cell line: liver
Purification: coimmunoprecipitation
Reference: PMID 14504269

Subunits (2):
- Abcg5 (ATP binding cassette subfamily G member 5): ATP-binding cassette sub-family G member 5
- Abcg8 (ATP binding cassette subfamily G member 8): ATP-binding cassette sub-family G member 8

Complex: Abcg5-Abcg8 complex
The results indicate that G5 and G8 are obligate heterodimers and are dependent on one another for transport out of the ER and for the excretion of hepatic sterols into bile. None of the other G subfamily members supported movement of G5 or G8 out of the ER in these cells.
Functions: lipid transport; lipid transporter activity; transport
